Automatic matches of the figure's words to Homo sapiens gene names (unchecked): CA1, FRK, RPS5

Paper: PMC4691064
Pathway figure: Transcriptomic Response to Nitric Oxide Treatment in Larix olgensis Henry
